Automatic matches of the figure's words to Caenorhabditis elegans gene names (unchecked): lin-3, plc-3, ipp-5, lfe-2, pat-3, vab-1, let-23, stim-1, orai-1

Caption: Cartoon showing the molecular components involved in modulating Ca2+si gnal for regulating gonadal sheath cell contraction. Oocytes secrete EGF ligand (LIN-3), which binds with EGF receptor (LET-23). Sperm secrete MSP which bind with VAB-1/Epherin receptor. Extracellular Matrix components surrounding sheath cell bind with integrin (PAT-3). Ligands-recptors interactions trigger signal transduction pathway that likely activates PLC-γ that results in the generation of Inositol triphosphate (IP3). LFE-2 phosphorylates IP3 to form IP4. IPP-5 dephosphorylates IP3 to form IP2. IP3 binds with IP3 receptor (ITR-1) found on the endoplasmic reticulum to mobilize Ca2+ from ER. Depletion of Ca2+ from ER is sensed by ER Ca2+ sensor, STIM-1, which then activates Ca2+ release-activated Ca2+ channel (CRAC), ORAI-1 present on the plasma membrane to replenish the internal Ca2+ store.
Paper: Calcium signaling surrounding fertilization in the nematode Caenorhabditis elegans. Gunasekaran Singaravelu, et al. Cell Calcium. ;53(1):2-9. PMC3566351, F3
Pathway figure: Cartoon showing the molecular components involved in modulating Ca2+si gnal for regulating gonadal sheath cell contraction
